Ortholog: decaprenyl-diphosphate synthase subunit 1
KEGG ortholog K12504
Symbol: PDSS1
EC: 2.5.1.91

## Reactions catalysed
- trans,trans-Farnesyl diphosphate + 7 Isopentenyl diphosphate <=> all-trans-Decaprenyl diphosphate + 7 Diphosphate (R09249)

## Pathways
- Terpenoid backbone biosynthesis (map00900)
- Biosynthesis of secondary metabolites (map01110)

## Diseases
- Coenzyme Q10 deficiency (H00999)

## Functional classification
- KEGG Orthology (KO) > Brite Hierarchies > Protein families: metabolism > Prenyltransferases
- Enzymes > 2. Transferases > 2.5  Transferring alkyl or aryl groups, other than methyl groups > 2.5.1  Transferring alkyl or aryl groups, other than methyl groups (only sub-subclass identified to date) > 2.5.1.91  all-trans-decaprenyl-diphosphate synthase
- Prenyltransferases > Terpene biosynthesis > Prenyl diphosphate synthase

## Genes in model organisms
- Homo sapiens (human): PDSS1
- Mus musculus (house mouse): Pdss1
- Drosophila melanogaster (fruit fly): qless
- Caenorhabditis elegans (nematode): coq-1
- Rattus norvegicus (rat): Pdss1
- Danio rerio (zebrafish): pdss1

## References
- Saiki R et al. Characterization of solanesyl and decaprenyl diphosphate synthases in mice and humans. FEBS J 272:5606-22 (2005) PMID:16262699
